# zinc/manganese transport system ATP-binding protein
KEGG ortholog K02074
Symbol: ABC.ZM.A

## Functional classification
* KEGG Orthology (KO) > Brite Hierarchies > Protein families: signaling and cellular processes > Transporters
* Transporters > ABC transporters, prokaryotic type > Metallic cation, iron-siderophore and vitamin B12 transporters > Putative zinc/manganese transporter

## Cross-references
* COG: COG1121
* TC: 3.A.1.15
